# The ORF3 Protein of Hepititis E Virus (ORF3-HEV) Family (TC 1.A.149)

Transporter Classification Database family. Class 1: Channels/Pores; subclass 1.A: α-Type Channels. 4 transport systems.

1.A.149.1.1  Hepatitis E ORF3 protein of 114 aas and 2 N-terminal TMSs (Srivastava et al. 2023). See family description for details.
Example: ORF3 of hepatitis E virus
Substrates: inorganic cation
Protein: ORF3 (Q81870) - Protein ORF3 - Hepatitis E virus genotype 1 (isolate Human/China/HeBei/1987) (HEV) - 1 TMS - Host endoplasmic reticulum membrane / Lipid-anchor

1.A.149.1.2  ORF3 of Paslahepevirus balayani virus of 122 aas and 2 N-terminal TMSs.
Example: ORF3 of Paslahepevirus balayani virus
Substrates: inorganic cation
Protein: BBF24341.1 - function-unknown protein - Paslahepevirus balayani - 2 TMS

1.A.149.1.3  ORF3 of 114 aas and 1 TMS. It is a small multifunctional phosphoprotein involved in virion morphogenesis, egress and counteracting host innate immunity. It plays critical roles in the final steps of viral release by interacting with host TSG101, a member of the vacuolar protein-sorting pathway and using other cellular host proteins involved in the vesicle formation pathway. It also acts as a viroporin and forms ion conductive pores allowing viral particle release (Ding et al. 2017). It impairs the generation of type I interferon by down-regulating host TLR3 and TLR7 as well as their downstream signaling pathways. It down-regulates the phosphorylation of host IRF3 via the interaction with host SIRP-alpha, thereby inhibiting IFN-I expression. pORF3 plays a pivotal role in inducing Beclin1-mediated autophagy that helps HEV-1 replication as well as its exit from cells (Srivastava et al. 2023).
Example: ORF3 of Hepatitis E virus
Substrates: ion
Protein: ORF3 (O90299) - Protein ORF3 - Hepatitis E virus genotype 1 (isolate Human/India/Hyderabad) (HEV-1) - 1 TMS - Host endoplasmic reticulum membrane / Lipid-anchor

1.A.149.1.4  Phosphoprotein of Paslahepevirus balayani with 122 aas and 2 N-terminal TMSs.
Example: Phosphoprotein of Paslahepevirus balayani
Substrates: ion
Protein: XPC70653.1 - phosphoprotein - Paslahepevirus balayani - 2 TMS